EC 2.1.1.99: 3-hydroxy-16-methoxy-2,3-dihydrotabersonine N-methyltransferase (BRENDA)
Reaction: S-adenosyl-L-methionine + 3-hydroxy-16-methoxy-2,3-dihydrotabersonine = S-adenosyl-L-homocysteine + deacetoxyvindoline
Class: Transferases > Transferring one-carbon groups > Methyltransferases
Synonyms: 16-methoxy-2,3-dihydro-3-hydroxytabersonine N-methyltransferase, methyltransferase, 16-methoxy-2,3-dihydro-3-hydroxytabersonine, NMT, S-adenosyl-L-methionine:16-methoxy-2,3-dihydro-3-hydroxy-tabersonine N-methyltransferase
KEGG pathways: Biosynthesis of secondary metabolites; Indole alkaloid biosynthesis
MetaCyc pathways: vindoline, vindorosine and vinblastine biosynthesis

Protein:
- Catharanthus roseus [De Luca 1987, De Luca 1986, Dethier 1993]

Reaction and mechanism:
- S-adenosyl-L-methionine + 3-hydroxy-16-methoxy-2,3-dihydrotabersonine = S-adenosyl-L-homocysteine + deacetoxyvindoline (summerization of biosynthetic pathway of vindoline); Catharanthus roseus [De Luca 1986]
- S-adenosyl-L-methionine + 3-hydroxy-16-methoxy-2,3-dihydrotabersonine = S-adenosyl-L-homocysteine + deacetoxyvindoline summerization of biosynthetic pathway of vindoline; Catharanthus roseus [Dethier 1993]

Natural substrates and products:
- S-adenosyl-L-methionine + 16-methoxy-2,3-dihydro-3-hydroxytabersonine -> S-adenosyl-L-homocysteine + deacetoxyvindoline (enzyme is involved in the biosynthesis of vindoline from tabersonine); Catharanthus roseus [De Luca 1987, De Luca 1986]
- S-adenosyl-L-methionine + 16-methoxy-2,3-dihydro-3-hydroxytabersonine; comment, then products: enzyme is involved in the biosynthesis of vindoline from tabersonine S-adenosyl-L-homocysteine + deacetoxyvindoline; Catharanthus roseus [Dethier 1993]

Substrates and products:
- hydrogenation of 2,3 double bond of tabersonine instead of hydration results in a 75% decrease in N-methylation, double bound present: no N-methylation, the presence of 6,7 double bound is a necessary structural requirement for N-methylation with membrane-bound enzyme, whereas the detergent-solubilized enzyme is also able to N-methylate the 6,7 anhydro analogue; products: (not stated); Catharanthus roseus [Dethier 1993]
- S-adenosyl-L-methionine + 16-methoxy-2,3-dihydro-3-hydroxytabersonine -> S-adenosyl-L-homocysteine + deacetoxyvindoline (product: i.e. N(1)-methyl-16-methoxy-2,3-dihydro-3-hydroxytabersonine); Catharanthus roseus [De Luca 1987, De Luca 1986]
- S-adenosyl-L-methionine + 16-methoxy-2,3-dihydro-3-hydroxytabersonine enzyme is involved in the biosynthesis of vindoline from tabersonine; products: S-adenosyl-L-homocysteine + deacetoxyvindoline; Catharanthus roseus [Dethier 1993]
- S-adenosyl-L-methionine + 16-methoxy-2,3-dihydro-3-hydroxytabersonine high degree of specificity for the N-indole of 2,3-dihydro-3-hydroxytabersonine; products: S-adenosyl-L-homocysteine + deacetoxyvindoline; Catharanthus roseus [Dethier 1993]

Activators (+):
- CHAPS highest activity with 3 mg/ml; Catharanthus roseus [Dethier 1993]

Inhibitors (-):
- lysolecithin completely elimination of activity; Catharanthus roseus [Dethier 1993]

Localisation:
- chloroplast (associated with thylakoids); Catharanthus roseus [De Luca 1987]
- chloroplast associated with thylakoids; Catharanthus roseus [Dethier 1993]

Source tissue:
- leaf; Catharanthus roseus [De Luca 1987]
- seed; Catharanthus roseus [De Luca 1986]

Molecular weight:
- 60000 gel chromatography; Catharanthus roseus [Dethier 1993]

Stability:
- reducing agent, e.g. DTT, necessary for the retention of activity after breakage of thylakoid membranes of chloroplasts; Catharanthus roseus [De Luca 1987]

Storage:
- -20°C, in absence of CHAPS, 4 days, 50% loss of activity; Catharanthus roseus [Dethier 1993]
- -20°C, in absence of detergent by adding 25% glycerol, one week, 9% loss of activity; Catharanthus roseus [Dethier 1993]
- -20°C, in presence of 0.6% CHAPS, 7 days, 50% loss of activity; Catharanthus roseus [Dethier 1993]

Oxidation stability:
- labile to O2, DTT or 2-mercaptoethanol stabilizes; Catharanthus roseus [De Luca 1987]

Organic solvents:
- optimal pH for solubilization: 7.5; Catharanthus roseus [De Luca 1987]

Purification:
- partially; Catharanthus roseus [Dethier 1993]

Organic Solvent Stability:
- CHAPS: 232% activity is solubilized; Catharanthus roseus [Dethier 1993]
- octyl-beta-D-glucoside: 0.15% solution 100% of activity; Catharanthus roseus [Dethier 1993]
- Triton X-100 0.1% Triton X-100 90% of activity; Catharanthus roseus [Dethier 1993]

Specific activity (µmol/min/mg):
- additional information; Catharanthus roseus [Dethier 1993]

References:
[De Luca 1987] De Luca, V.; Cutler, A.J. Subcellular localization of enzymes involved in indole alkaloid biosynthesis in Catharanthus roseus (1987), Plant Physiol., 85, 1099-1102.
[De Luca 1986] De Luca, V.; Balsevich, J.; Tyler, R.T.; Eilert, U.; Panchuk, B.D.; Kurz, W.G.W. Biosynthesis of indole alkaloids: developmental regulation of the biosynthethic pathway from tabersonine to vindoline in Catheranthus roseus (1986), J. Plant Physiol., 125, 147-156.
[Dethier 1993] Dethier, M.; De Luca, V. Partial purification of an N-methyltransferase involved in vindoline biosynthesis in Catharanthus roseus (1993), Phytochemistry, 32, 673-678.